Guaiazulene
KEGG compound C09675
Also called: 1,4-Dimethyl-7-isopropylazulene

[Properties]
  Formula: C15H18
  Exact mass: 198.1409
  Mol weight: 198.30

[Classification]
  Lipids > PR  Prenol lipids > PR01 Isoprenoids > PR0103 C15 isoprenoids (sesquiterpenes) > PR010341 Guaiane sesquiterpenoids
  Phytochemical compounds > Terpenoids > Sesquiterpenoids (C15) > Eudesmanes

[Comment]
  Same as: D01037

[Cross-references]
  CAS: 489-84-9
  PubChem: 11865
  LIPIDMAPS: LMPR0103410006
  KNApSAcK: C00003138
  NIKKAJI: J11.635A
